MNXR194156: L-tyrosine:hydrogen-peroxide oxidoreductase (L-dopa-forming)

Reaction: L-dopa (MNXM279) + H2O (WATER) = H2O2 (MNXM732620) + L-tyrosine (MNXM76)
Mass and charge balanced.
Compounds:
- L-dopa (MNXM279; chebi:57504), C9H11NO4, charge 0, SMILES [NH3+][C@@H](CC1=CC=C(O)C(O)=C1)C(=O)[O-]
- H2O (WATER; mnx:WATER), H2O, charge 0, SMILES [H]O[H]
- H2O2 (MNXM732620; chebi:16240), H2O2, charge 0, SMILES [H]OO[H]
- L-tyrosine (MNXM76; chebi:58315), C9H11NO3, charge 0, SMILES [NH3+][C@@H](CC1=CC=C(O)C=C1)C(=O)[O-]
EC numbers: 1.11.2.6 (L-tyrosine peroxygenase)

The same reaction in each source database:
- KEGG R12611 (L-tyrosine:hydrogen-peroxide oxidoreductase (L-dopa-forming)): L-Tyrosine + Hydrogen peroxide <=> 3,4-Dihydroxy-L-phenylalanine + H2O
- MetaCyc RXN-21208: L-tyrosine + hydrogen peroxide => L-dopa + H2O
- Rhea 63884: L-tyrosine + H2O2 = L-dopa + H2O
